Complex: PKL pyruvate kinase complex
Organism: Homo sapiens
Complex Portal accession: CPX-3094
Also called: L-PYK pyruvate kinase complex
Assembly: Homotetramer

A pyruvate kinase that catalyzes the phosphotransfer reaction between phosphoenolpyruvate (PEP, CHEBI:18021) and ADP (CHEBI:16761), producing pyruvate (CHEBI:15361) and ATP (CHEBI:15422), the final step in glycolysis. Provides key regulation for maintaining the balance between gluconeogenesis and glycolysis. Expressed predominantly in liver.

Properties: Allosterically activated by fructose 1,6-bisphosphate (FBP, CHEBI:28013) and low pH. Allosterically inhibited by ATP, alanine, and phenylalanine. Inhibited by phosphorylation at Ser12.

Gene Ontology: pyruvate kinase activity (GO:0004743); glycolytic process (GO:0006096); pyruvate kinase complex (GO:1902912)

Components:
1. beta-D-fructofuranose 1,6-bisphosphate (CHEBI:28013)
2. PKLR (Pyruvate kinase PKLR, UniProt P30613-2), 4 copies

EC: 2.7.1.40
Rhea reactions: RHEA:18157
PDB structures: 4ip7
Evidence: physical interaction evidence used in manual assertion (ECO:0000353); wwpdb:4ima
References: PMID 23270483